EC 3.4.22.B49: cathepsin L1 (BRENDA) (part 3 of 3)
Reaction: clear preference for Arg at P1 position (Lys, Glu, Thr, and Met are less efficient). FheCL1 shows distinct preference for hydrophobic amino acids in the P2, Leu is favored. Cathepsin L1 can accommodate Pro in the P2 position, but less efficiently than cathepsin L2. FheCL1 produces clear degradation fragments from collagen

Protein in Fasciola gigantica: Q8MUT6, cat-L1 (Q9XYL8) [Kuk 2005]; studied in [Intapan 2005, Anuracpreeda 2014]; cat-L1 (Q9XYL8) [Kueakhai 2015, Meshgi 2018]; cat-L1H (Q6T857) [Sansri 2015]
Function in Fasciola gigantica: peptides QWKRMYNKEYNGADDEHRRNIWEENV and DKIDWRESGYVTELKDQGNC from the sequence of cathepsin L1 from Fasciola gigantica and the three-dimensional structure of cathepsin L1 from Fasciola hepatica, UniProt ID Q24940 and PDB ID 2o6x, are used for modelling of diagnostic peptides binding to cathepsinL1 antigen in fasciolosis, overview [Meshgi 2018]
Source tissue in Fasciola gigantica: cecal epithelium [Anuracpreeda 2014]; cecum [Anuracpreeda 2014]; metacercaria [Anuracpreeda 2014]; CL1 belongs to a variety of cysteine proteases that are extensively expressed in the Fasciola species [Meshgi 2018]
Subunits in Fasciola gigantica: x * 30000, recombinant enzyme, SDS-PAGE [Anuracpreeda 2014]; x * 27000, native enzyme, SDS-PAGE [Anuracpreeda 2014]
Molecular weight in Fasciola gigantica: 27000 Da (x * 27000, native enzyme, SDS-PAGE) [Anuracpreeda 2014]; 30000 Da (x * 30000, recombinant enzyme, SDS-PAGE) [Anuracpreeda 2014]
Cloning in Fasciola gigantica: expressed in Escherichia coli BL21(DE) cells [Anuracpreeda 2014]; gene cat-L1, recombinant expression of pro-enzyme and mature enzyme in Escherichia coli strain BL21(DE3) [Kueakhai 2015]; recombinant expression of proFgCatL1H in Pichia pastoris strain GS115 [Sansri 2015]
Purification in Fasciola gigantica: Ni2+-NTA affinity column chromatography [Anuracpreeda 2014]; recombinant proFgCatL1H from Pichia pastoris strain GS115 [Sansri 2015]
Application in Fasciola gigantica: medicine (diagnostic ability to detect human IgG antibodies against Fasciola gigantica cathepsin L1 by peptide-based ELISA, serodiagnosis of human fascioliasis, which is rapid, cheap and easy to produce) [Intapan 2005]; medicine (vaccination of mice by subcutaneous injection with recombinant proFgCatL1 and recombinant mature FgCatL1 combined with Freund's adjuvant. Two weeks after the second boost, mice are infected with 15 metacercariae by the oral route. The level of protection of rproFgCatL1 and rmatFgCatL1 vaccines is estimated to be 39.1-41.7% and 44.9-47.2% when compared with non vaccinated-infected and adjuvant-infected controls, respectively. Antibodies in the immune sera of vaccinated mice are shown by immunoblotting to react with the native FgCatL1 in the extract of newly excysted juveniles (NEJ), 4-week-old juveniles, and the excretory-secretory products of 4 week-old juveniles. rFgCatL1 has a potential as a vaccine candidate against Fasciola gigantica in mice, and might also be effective in ruminants) [Kueakhai 2015]; diagnostics (design and synthesis of a new peptide derived from Fasciola gigantica cathepsin L1 with potential application in serodiagnosis of fascioliasis via ELISA, overview. Cathepsin L1 as antigen for serodiagnosis of animal fasciolosis) [Meshgi 2018]; diagnostics (recombinant proFgCatL1H protein expressed from Pichia pastoris is mixed with Freund's adjuvants and used to subcutaneously immunize mice, the mice are then challenged with metacercariae of Fasciola gigantica. The percentage of worm protection in the rproFgCatL1H-vaccinated mice compared to the non-immunized and adjuvant control mice are approximately 62.7% and 66.1%, respectively. Anti-rproFgCatL1H antisera collected from vaccinated mice react specifically with rproFgCatL1H and other cathepsin L isoforms of Fasciola gigantica, but the antibodies do not crossreact with antigens from other trematode and nematode parasites, including Eurytrema pancreaticum, Opisthorchis viverrini, Fischoederius cobboldi, Cotylophoron cotylophorum, Gigantocotyle explanatum, Paramphistomum cervi, and Setarialabiato papillosa) [Sansri 2015]; medicine (recombinant proFgCatL1H protein expressed from Pichia pastoris is mixed with Freund's adjuvants and used to subcutaneously immunize mice, the mice are then challenged with metacercariae of Fasciola gigantica. The percentage of worm protection in the rproFgCatL1H-vaccinated mice compared to the non-immunized and adjuvant control mice are approximately 62.7% and 66.1%, respectively. The levels of IgG1 and IgG2a in the immune sera are shown to be strongly correlated with the numbers of worm recovery, and the correlation coefficient is higher for IgG1. The levels of serum aspartate amino-transferase and alanine transaminase are significantly lower in the sera of rproFgCatL1H-vaccinated mice than in the infected control mice indicating a lower degree of liver damage) [Sansri 2015]
Names used in Fasciola gigantica: cathepsin L1 [Kuk 2005, Intapan 2005]; CatL1 [Kuk 2005, Anuracpreeda 2014, Kueakhai 2015]; CL1 [Meshgi 2018]; cat-L1H [Sansri 2015]; cathepsin L1H [Sansri 2015]; FgCatL1H [Sansri 2015]

Protein in Crassostrea gigas: K1QEW8 [Lv 2018]
Substrates and products in Crassostrea gigas: acetyl-FR-7-amido-4-trifluoromethyl coumarin + H2O -> acetyl-FR + 7-amino-4-trifluoromethyl coumarin [Lv 2018]
Function in Crassostrea gigas: cathepsin L1 is a lysosomal cysteine protease with a papain-like structure. The CTSL1 homologue CgCTSL1 is identified from Crassostrea gigas as a protein containing a typical single Pept_C1 domain with three conserved catalytically essential residues (Gln25, His135 and Asn178) [Lv 2018]; physiological function (cathepsin L1 (CTSL1) is implicated in multiple processes of immune response against pathogen infection based on the proteolytic activity) [Lv 2018]
Localisation in Crassostrea gigas: cytoplasm [Lv 2018]; lysosome [Lv 2018]; the subcellular localization of CgCTSL1 protein in hemocyte is detected by immunofluorescence [Lv 2018]; nucleus [Lv 2018]
Source tissue in Crassostrea gigas: adductor (low enzyme content) [Lv 2018]; gill (moderate enzyme content) [Lv 2018]; gonad (low enzyme content) [Lv 2018]; hemocyte (high enzyme content, proteolytic activity and distribution of CgCTSL1 in different subpopulations of hemocytes, distribution of CgCTSL1 in phagocytes and non-phagocytic hemocytes, overview) [Lv 2018]; hepatopancreas [Lv 2018]; mantle (moderate enzyme content) [Lv 2018]; phagocyte (phagocytic hemocytes, cathepsin L1 is highly expressed in phagocytes) [Lv 2018]
Subunits in Crassostrea gigas: x * 23030, sequence calculation [Lv 2018]
pH optimum in Crassostrea gigas: 7.4 (assay at) [Lv 2018]
Temperature optimum in Crassostrea gigas: 37 °C (assay at) [Lv 2018]
pI in Crassostrea gigas: 8.07 (sequence calculation) [Lv 2018]
Cloning in Crassostrea gigas: gene CGI_10027418, DNA and amino acid sequence determination and analysis, sequence comparisons and phylogenetic tree, functional recombinant expression of His-tagged enzyme in Escherichia coli strain Rosetta (DE3) [Lv 2018]
Purification in Crassostrea gigas: recombinant His-tagged enzyme from Escherichia coli strain Rosetta (DE3) by nickel affinity chromatography and two steps of dialysis [Lv 2018]
Names used in Crassostrea gigas: CgCTSL1 [Lv 2018]; CGI_10027418 [Lv 2018]; cysteine proteinase 3 [Lv 2018]

Protein in Homo sapiens: CTSL (P07711) [Nandy 2016]
Inhibitors (-) in Homo sapiens: cystatin C [Nandy 2016]; cystatin D [Nandy 2016]; cystatin F [Nandy 2016]; cystatin M/E [Nandy 2016]; Cystatin S [Nandy 2016]; cystatin SA [Nandy 2016]; cystatin SN [Nandy 2016]; inhibitory interactions of human family 1 and 2 cystatins with cathepsin L1 are predicted and their stability and viability are verified through protein docking and comparative molecular dynamics, overview. The key amino acid residues surfaced via interaction energy, hydrogen bonding and solvent accessible surface area analysis for each cystatin-cathepsin L1 complex influence the mode of binding and thus control the diverse inhibitory affinity of cystatins towards cysteine proteases. Docking outputs of cathepsin L1 complexes with stefin A, stefin B, cystatin C, cystatin D, cystatin F, cystatin M/E, cystatin S, cystatin SA, and cystatin SN [Nandy 2016]; Stefin A [Nandy 2016]; Stefin B [Nandy 2016]
Names used in Homo sapiens: CL1 [Nandy 2016]

Protein in Pinctada fucata: D3XLA0 (pearl oyster) [Ma 2010]
Expression in Pinctada fucata: down-regulated (the expression level of CL1 mRNA is significantly down-regulated at 12 h and 24 h in digestive gland after Vibrio alginolyticus stimulation) [Ma 2010]; up-regulated (the expression level of CL1 mRNA is significantly up-regulated at 4 h and 8 h in digestive gland after Vibrio alginolyticus stimulation) [Ma 2010]
Source tissue in Pinctada fucata: adductor [Ma 2010]; digestive gland (highest expression) [Ma 2010]; gill [Ma 2010]; gonad [Ma 2010]; hemocyte [Ma 2010]; intestine [Ma 2010]; mantle [Ma 2010]
Names used in Pinctada fucata: CL1 [Ma 2010]

Protein in Schistosoma mansoni: CL1 (Q26534) [Miysato 2009]
Natural substrates and products in Schistosoma mansoni: Hemoglobin + H2O; comment, then products: purified recombinant CL1 is not able to hydrolyze hemoglobin (not stated) [Miysato 2009]
Substrates and products in Schistosoma mansoni: Hemoglobin + H2O purified recombinant CL1 is not able to hydrolyze hemoglobin; products: (not stated) [Miysato 2009]
Molecular weight in Schistosoma mansoni: 36950 recombinant protein, calculated from amino acid sequence [Miysato 2009]; 37000 recombinant protein, SDS-PAGE [Miysato 2009]
Cloning in Schistosoma mansoni: expressed in Escherichia coli BL21-SI cells [Miysato 2009]
Purification in Schistosoma mansoni: Ni-Sepharose resin column chromatography, gel filtration [Miysato 2009]
Application in Schistosoma mansoni: medicine mice immunized with recombinant CL1 show a decrease of 21.8% in Schistosoma mansoni burden Schistosoma mansoni [Miysato 2009]
Names used in Schistosoma mansoni: CL1 [Miysato 2009]

References:
[Kuk 2005] Kuk, S.; Kaplan, M.; Ozdarendeli, A.; Tonbak, S.; Felek, S.; Kalkan, A. Fasciola hepatica cathepsin L1 from a Turkish isolate is related to Asiatic isolates (2005), Acta Parasitol., 50, 244-248.
[Intapan 2005] Intapan, P.; Tantrawatpan, C.; Maleewong, W.; Wongkham, S.; Wongkham, C.; Nakashima, K. Potent epitopes derived from cathepsin L1 in peptide-based immunoassay for the serodiagnosis of human fascioliasis (2005), Diagn. Microbiol. Infect. Dis., 53, 125-129.
[Ma 2010] Ma, J.; Zhang, D.; Jiang, J.; Cui, S.; Pu, H.; Jiang, S. Molecular characterization and expression analysis of cathepsin L1 cysteine protease from pearl oyster Pinctada fucata (2010), Fish Shellfish Immunol., 29, 501-507.
[Miysato 2009] Miysato, P.; Ramos, C.; Abreu, P.; Dias, W.; Nascimento, C.; Ho, P.; Kawano, T. Expression of schistosomal cathepsin L1 in Escherichia coli and evaluation of its protective capacity in an animal challenge (2009), J. Venom. Anim. Toxins incl. Trop. Dis., 15, 289-304.
[Anuracpreeda 2014] Anuracpreeda, P.; Srirakam, T.; Pandonlan, S.; Changklungmoa, N.; Chotwiwatthanakun, C.; Tinikul, Y.; Poljaroen, J.; Meemon, K.; Sobhon, P. Production and characterization of a monoclonal antibody against recombinant cathepsin L1 of Fasciola gigantica (2014), Acta Trop., 136, 1-9.
[Kueakhai 2015] Kueakhai, P.; Changklungmoa, N.; Chaichanasak, P.; Jaikua, W.; Itagaki, T.; Sobhon, P. Vaccine potential of recombinant pro- and mature cathepsin L1 against fasciolosis gigantica in mice (2015), Acta Trop., 150, 71-78 .
[Lv 2018] Lv, Z.; Qiu, L.; Liu, Z.; Wang, W.; Chen, H.; Jia, Y.; Jia, Z.; Jiang, S.; Wang, L.; Song, L. Molecular characterization of a cathepsin L1 highly expressed in phagocytes of pacific oyster Crassostrea gigas (2018), Dev. Comp. Immunol., 89, 152-162 .
[Meshgi 2018] Meshgi, B.; Jalousian, F.; Fathi, S.; Jahani, Z. Design and synthesis of a new peptide derived from Fasciola gigantica cathepsin L1 with potential application in serodiagnosis of fascioliasis (2018), Exp. Parasitol., 189, 76-86 .
[Nandy 2016] Nandy, S.K.; Seal, A. Structural dynamics investigation of human family 1 & 2 cystatin-cathepsin L1 interaction a comparison of binding modes (2016), PLoS ONE, 11, e0164970 .
[Sansri 2015] Sansri, V.; Meemon, K.; Changklungmoa, N.; Kueakhai, P.; Chantree, P.; Chaichanasak, P.; Lorsuwannarat, N.; Itagaki, T.; Sobhon, P. Protection against Fasciola gigantica infection in mice by vaccination with recombinant juvenile-specific cathepsin L (2015), Vaccine, 33, 1596-1601 .